Pathway figure: Remodeling bacterial polysaccharides by metabolic pathway engineering
Paper: Remodeling bacterial polysaccharides by metabolic pathway engineering. Wen Yi, et al. Proc Natl Acad Sci U S A. 2009 Mar 17;106(11):4207-4212. PMC2657399, F1

Caption: Remodeling bacterial polysaccharides by metabolic pathway engineering. (A) Strategy for in vivo generation of modified polysaccharides. (B) Two natural pathways for the biosynthesis of GDP-fucose.
